trans-3,4-Dihydro-3,4-dihydroxy-7,12-dimethylbenz[a]anthracene + Oxygen + NADPH + H+ <=> (1aalpha,2beta,3alpha,11calpha)-1a,2,3,11c-Tetrahydro-6,11-dimethylbenzo[6,7]phenanthro[3,4-b]oxirene-2,3-diol + H2O + NADP+
KEGG reaction R09418

Equation
trans-3,4-Dihydro-3,4-dihydroxy-7,12-dimethylbenz[a]anthracene + Oxygen + NADPH + H+ <=> (1aalpha,2beta,3alpha,11calpha)-1a,2,3,11c-Tetrahydro-6,11-dimethylbenzo[6,7]phenanthro[3,4-b]oxirene-2,3-diol + H2O + NADP+

Compounds
* H2O (C00001, H2O)
* NADPH (C00005, C21H30N7O17P3)
* NADP+ (C00006, C21H29N7O17P3)
* Oxygen (C00007, O2)
* H+ (C00080, H)
* trans-3,4-Dihydro-3,4-dihydroxy-7,12-dimethylbenz[a]anthracene (C19490, C20H18O2)
* (1aalpha,2beta,3alpha,11calpha)-1a,2,3,11c-Tetrahydro-6,11-dimethylbenzo[6,7]phenanthro[3,4-b]oxirene-2,3-diol (C19559, C20H18O3)

Substrate-product pairs
* NADPH / NADP+ (RC00001)
* trans-3,4-Dihydro-3,4-dihydroxy-7,12-dimethylbenz[a]anthracene / (1aalpha,2beta,3alpha,11calpha)-1a,2,3,11c-Tetrahydro-6,11-dimethylbenzo[6,7]phenanthro[3,4-b]oxirene-2,3-diol (RC01727)

Pathways
* Metabolism of xenobiotics by cytochrome P450 (map00980)

Enzymes
* unspecific monooxygenase (EC 1.14.14.1)

Orthologs
* cytochrome P450 family 1 subfamily A1 (CYP1A1, K07408): human CYP1A1
* cytochrome P450 family 1 subfamily B1 (CYP1B1, K07410): human CYP1B1

Comment
* CYP1A1, CYP1B1
